PAH1 (SGD:S000004775)
Organism: Saccharomyces cerevisiae S288C
Type: Gene Ontology causal activity model

Annotated activities:
- PAH1 acts in vacuole fusion, non-autophagic [PMID 22121197]
- PAH1 acts in lipid droplet organization [PMID 21829381]
- PAH1 acts in aerobic respiration [PMID 8437575]
- PAH1 acts in phospholipid biosynthetic process [PMID 17971454]
- PAH1 acts in triglyceride biosynthetic process [PMID 24196957]
- PAH1 acts in plasmid maintenance [PMID 8437575]
- PAH1 has phosphatidate phosphatase activity [PMID 16467296]
- PAH1 has transcription cis-regulatory region binding; input INO1; input INO2; input OPI3 [PMID 15889145]
Other statements:
- PAH1 (located in cytoplasm) [PMID 14562095]
- PAH1 (located in cytosol) [PMID 26928762]
- PAH1 (located in lipid droplet) [PMID 26275961]
- PAH1 (located in nuclear membrane) [PMID 20876142]
- PAH1 (located in vacuole) [PMID 22121197]